NRP1-ABCB8 pathway: Schematic representation of the NRP1-ABCB8 pathway in regulating iron homeostasis, iron-dependent oxidative stress, mitochondrial function and cellular senescence
Signalling, Metabolic Pathways and Iron Homeostasis in Endothelial Cells in Health, Atherosclerosis and Alzheimer’s Disease. Emy Bosseboeuf, et al. Cells. 2020 Sep;9(9):2055. PMC7564205, Figure 5

The NRP1-ABCB8 pathway: Schematic representation of the NRP1-ABCB8 pathway in regulating iron homeostasis, iron-dependent oxidative stress, mitochondrial function and cellular senescence.

Possible Homo sapiens genes, matched automatically to the figure's text: ABCB8, ICAM1, VCAM1, FES, NRP1
